Target: HYI
Organism: Homo sapiens
Identifier: Q5T013
Protein name: Putative hydroxypyruvate isomerase

Regulation collected from pathway and interaction resources:
Binding partners, no direction known: TEX11 [HPRD, IntAct, SPIKE; PMID 16189514, 25416956, 16713569]

Intercellular roles and location: intracellular